Pathway: N(7)-methylguanine-tRNA biosynthesis
Organism: Mycobacterium sp. (strain MCS)

Class: tRNA modification

Member: tRNA (guanine-N(7)-)-methyltransferase, gene trmB (Mmcs_0173), UniProt Q1BFP0, EC 2.1.1.33
  guanosine(46) in tRNA + S-adenosyl-L-methionine = N(7)-methylguanosine(46) in tRNA + S-adenosyl-L-homocysteine [RHEA:42708]
  Evidence for the pathway: by sequence model
